Operon: yceC to yceH operon
Species: Bacillus subtilis 168
Database: SubtiWiki

Genes in order:
1. yceC (BSU_02890): unknown
2. yceD (BSU_02900): unknown
3. yceE (BSU_02910): unknown
4. yceF
5. yceG (BSU_02930): unknown
6. yceH (BSU_02940): unknown

Sigma factor: sigB, sigM, sigW, sigX
